SEC16B (SEC16 homolog B, endoplasmic reticulum export factor)
Homo sapiens, CollecTRI2

Regulator class: other regulator or complex
Content: signed links from curated resources and from text mining of abstracts (ExTRI2); counts in brackets are statements of an increase or a decrease

Activated targets (1):
- PEX3 (peroxisomal biogenesis factor 3): GOA; PMID 21768384
